Curated chemical-gene interactions, Comparative Toxicogenomics Database
Organism: Homo sapiens

Effects on cell and tissue processes:
- the compound inhibits the reaction [tert-Butylhydroperoxide results in increased cell death], in U937 Cells (PMID 15453636)
- the compound inhibits the reaction [tert-Butylhydroperoxide results in increased membrane lipid catabolic process], in U937 Cells (PMID 15453636)
- the compound inhibits the reaction [tert-Butylhydroperoxide results in increased response to oxidative stress], in U937 Cells (PMID 15453636)

Compound: 5,9a-dihydro-5-oxopyrrolo(2,1-c-3,4-b')dithiomorpholine (MeSH C086349)
